isocitrate:NADP+ oxidoreductase
KEGG reaction R01899

[Equation]
Isocitrate + NADP+ <=> Oxalosuccinate + NADPH + H+

[Compounds]
- NADPH (C00005, C21H30N7O17P3)
- NADP+ (C00006, C21H29N7O17P3)
- H+ (C00080, H)
- Isocitrate (C00311, C6H8O7)
- Oxalosuccinate (C05379, C6H6O7)

[Substrate-product pairs]
- NADPH / NADP+ (RC00001)
- Isocitrate / Oxalosuccinate (RC00084)

[Pathways]
- Citrate cycle (TCA cycle) (map00020)
- Metabolic pathways (map01100)
- Biosynthesis of secondary metabolites (map01110)
- Microbial metabolism in diverse environments (map01120)
- 2-Oxocarboxylic acid metabolism (map01210)

[Modules]
- Citrate cycle (TCA cycle, Krebs cycle) (M00009)
- Citrate cycle, first carbon oxidation, oxaloacetate => 2-oxoglutarate (M00010)
- Methylaspartate cycle (M00740)

[Enzymes]
- isocitrate dehydrogenase (NADP+) (EC 1.1.1.42)

[Orthologs]
- isocitrate dehydrogenase (IDH1, IDH2, K00031): human IDH1, IDH2; budding yeast IDP1, IDP2, IDP3; Arabidopsis ICDH, cICDH, AT5G14590; E. coli icd

[Comment]
- the first step of two-step reaction (see R00267, R01899+R00268)
- subsequently R00268

[Cross-references]
- RHEA: 25591
